Signaling by Receptor Tyrosine Kinases

Organism: Homo sapiens
Source: Reactome R-HSA-9006934

Part of: Signaling Pathways
Child pathways:
- Signaling by ERBB4
- Signaling by MST1
- Signaling by ALK
- Signaling by FGFR
- Signaling by MET
- Signaling by NTRKs
- Signaling by SCF-KIT
- Signaling by EGFR
- Signaling by PDGF
- Signaling by VEGF
- Signaling by Insulin receptor
- Signaling by ERBB2
- Signaling by Type 1 Insulin-like Growth Factor 1 Receptor (IGF1R)
- Signaling by LTK

Receptor tyrosine kinases (RTKs) are a major class of cell surface proteins involved in Signal Transduction. Human cells contain ~60 RTKs, grouped into 20 subfamilies based on their domain architecture. All RTK subfamilies are characterized by an extracellular ligand-binding domain, a single transmembrane region and an intracellular region consisting of the tyrosine kinase domain and additional regulatory and protein interaction domains. In general, RTKs associate into dimers upon ligand binding and are activated by autophosphorylation on conserved intracellular tyrosine residues. Autophosphorylation increases the catalytic efficiency of the receptor and provides binding sites for the assembly of downstream signaling complexes (reveiwed in Lemmon and Schlessinger, 2010). Common signaling pathways activated downstream of RTK activation include RAF/MAP kinase cascades (reviewed in McKay and Morrison, 2007 and Wellbrock et al 2004), AKT signaling (reviewed in Manning and Cantley, 2007) and PLC-gamma mediated signaling (reviewed in Patterson et al). Activation of these pathways ultimately results in changes in gene expression and cellular metabolism.
Evidence (PubMed): 17604717, 15520807, 16260143, 20602996, 17496910

Genes (sub-pathways included) (533): 5046, 5082, 6771, 6779, 6786, 7748, 8371, 8713, 8966, 9132, 9172, AAMP, ABI1, ABI2, ADAM10, ADAM12, ADAM17, ADAP1, ADCYAP1, ADCYAP1R1, ADORA2A, AHCYL1, AKT1, AKT2, AKT3, ALK, ALKAL1, ALKAL2, ANOS1, AP2A1, AP2A2, AP2B1, AP2M1, AP2S1, APH1A, APH1B, APOE, ARC, AREG, ARF6, ARHGEF7, ASCL1, ATF1, ATF2, ATP6AP1, ATP6V0A1, ATP6V0A2, ATP6V0A4, ATP6V0B, ATP6V0C, ATP6V0D1, ATP6V0D2, ATP6V0E1, ATP6V0E2, ATP6V1A, ATP6V1B1, ATP6V1B2, ATP6V1C1, ATP6V1C2, ATP6V1D, ATP6V1E1, ATP6V1E2, ATP6V1F, ATP6V1G1, ATP6V1G2, ATP6V1G3, ATP6V1H, AXL, BAIAP2, BAX, BCAR1, BDNF, BRAF, BRK1, BTC, C113802, C119619, CALM1, CAV1, CBL, CD274, CDC37, CDC42, CDH5, CDK5, CDK5R1, CDK5R2, CHD4, CHEK1, CILP, CLTA, CLTC, CMA1, COL4A1, COL4A2, COL4A3, COL4A4, COL4A5, COL6A1, COL6A2, COL6A3, COL6A5, COL6A6, COL9A1, COL9A2, COL9A3, CREB1, CRK, CRKL, CSK, CSN2, CTNNA1, CTNNB1, CTNND1, CTSD, CUL5, CXCL12, CYBA, CYBB, CYFIP1, CYFIP2, DIAPH1, DLG4, DNAL4, DNM1, DNM2, DNM3, DNMT1, DOCK1, DOCK3, DOCK7, DUSP3, DUSP4, DUSP6, DUSP7, EGF, EGFR, EGR1, EGR2, EGR3, EGR4, ELK1, ELMO1, ELMO2, EP300, EPGN, EPN1, EPS15, EPS15L1, ERBB2, ERBB3, ERBB4, ERBIN, EREG, ESR1, ESRP1, ESRP2, F3, FER, FES, FGF1, FGF10, FGF16, FGF17, FGF18, FGF19, FGF2, FGF20, FGF22, FGF23, FGF3, FGF4, FGF5, FGF6, FGF7, FGF8, FGF9, FGFBP1, FGFBP2, FGFBP3, FGFR1, FGFR2, FGFR2b, FGFR2c, FGFR3, FGFR4, FGFRL1, FLRT1, FLRT2, FLRT3, FLT1, FLT3, FLT3LG, FLT4, FOS, FOSB, FOSL1, FRS2, FRS3, FURIN, FYN, GAB1, GAB2, GABRA1, GABRB1, GABRB2, GABRB3, GABRG2, GABRG3, GABRQ, GALNT3, GFAP, GGA3, GIPC1, GRAP, GRAP2, GRB10, GRB2, GRB7, GRIN2B, GTF2F1, GTF2F2, HBEGF, HDAC1, HDAC2, HDAC3, HGF, HGFAC, HGS, HIF1A, HNRNPA1, HNRNPF, HNRNPH1, HNRNPM, HPN, HRAS, HSP90AA1, HSPB1, ID1, ID2, ID3, ID4, IDE, IGF1, IGF1R, IGF2, IL2RG, INS, INSR, IRS1, IRS2, IRS4, ITCH, ITGA2, ITGA3, ITGAV, ITGB1, ITGB3, ITPR1, ITPR2, ITPR3, JAK2, JAK3, JUNB, JUND, JUP, KDR, KIDINS220, KIT, KITLG, KL, KLB, KRAS, LAMA1, LAMA2, LAMA3, LAMA4, LAMA5, LAMB1, LAMB2, LAMB3, LAMC1, LAMC2, LAMC3, LCK, LRIG1, LTK, LYL1, LYN, MAP2K1, MAP2K2, MAP2K5, MAPK1, MAPK11, MAPK12, MAPK13, MAPK14, MAPK3, MAPK7, MAPKAP1, MAPKAPK2, MAPKAPK3, MATK, MDK, MEF2A, MEF2C, MEF2D, MEMO1, MET, MKNK1, MLST8, MMP9, MST1, MST1R, MTOR, MUC20, MXD4, MYC, MYCN, NAB1, NAB2, NCBP1, NCBP2, NCF1, NCF2, NCF4, NCK1, NCK2, NCKAP1, NCKAP1L, NCOR1, NCSTN, NEDD4, NELFB, NGF, NOS3, NRAS, NRG1, NRG2, NRG3, NRG4, NRP1, NRP2, NTF3, NTF4, NTRK1, NTRK2, NTRK3, PAG1, PAK1, PAK2, PAK3, PCSK5, PCSK6, PDE3B, PDGFA, PDGFB, PDGFC, PDGFD, PDGFRA, PDGFRB, PDPK1, PGF, PGR, PIK3C3, PIK3CA, PIK3CB, PIK3R1, PIK3R2, PIK3R3, PIK3R4, PLAT, PLCG1, PLG, POLR2A, POLR2B, POLR2C, POLR2D, POLR2E, POLR2F, POLR2G, POLR2H, POLR2I, POLR2J, POLR2K, POLR2L, PPP2CA, PPP2CB, PPP2R1A, PPP2R1B, PPP2R5D, PRDM1, PRKACA, PRKACB, PRKACG, PRKCA, PRKCB, PRKCD, PRKCE, PRKCZ, PRR5, PSEN1, PSEN2, PSENEN, PTBP1, PTK2, PTK2B, PTK6, PTN, PTPN1, PTPN11, PTPN12, PTPN18, PTPN2, PTPN3, PTPN6, PTPRF, PTPRJ, PTPRK, PTPRO, PTPRS, PTPRU, PTPRZ1, PXN, RAB4A, RAB4B, RAC1, RALA, RALB, RALGDS, RANBP10, RANBP9, RAP1A, RAP1B, RAPGEF1, RASA1, RBFOX2, REST, RHOA, RICTOR, RIT1, RIT2, RNF41, ROCK1, ROCK2, RPS27A, RPS6KA1, RPS6KA2, RPS6KA3, RPS6KA5, RRAD, S100B, SACK1A, SACK1B, SACK1D, SGK1, SH2B2, SH2B3, SH2D2A, SH3GL1, SH3GL2, SH3GL3, SH3KBP1, SHB, SHC1, SHC2, SHC3, SIN3A, SOCS1, SOCS6, SOS1, SPARC, SPHK1, SPINT1, SPINT2, SPP1, SPRED1, SPRED2, SPRY1, SPRY2, SRC, SRF, STAM, STAM2, STAT1, STAT3, STAT5A, STAT5B, STAT6, STMN1, STUB1, TAB2, TCF12, TCIRG1, TEC, TGFA, TGFBR3, THBS1, THBS2, THBS3, THBS4, THEM4, TIA1, TIAL1, TIAM1, TLR9, TNK2, TNS3, TNS4, TPH1, TRIB1, TRIB3, UBA52, UBB, UBC, USP8, VAV1, VAV2, VAV3, VEGFA, VEGFB, VEGFC, VEGFD, VGF, VRK3, WASF1, WASF2, WASF3, WWOX, WWP1, YAP1, YES1, YWHAB
Severe acute respiratory syndrome coronavirus 2 genes: M, N